# tabtoxinine-beta-lactam:L-threonine ligase (ADP-forming)
KEGG reaction R10892

## Equation
ATP + Tabtoxinine-beta-lactam + L-Threonine <=> ADP + Orthophosphate + Tabtoxin

## Compounds
- ATP (C00002, C10H16N5O13P3)
- ADP (C00008, C10H15N5O10P2)
- Orthophosphate (C00009, H3PO4)
- L-Threonine (C00188, C4H9NO3)
- Tabtoxin (C20917, C11H19N3O6)
- Tabtoxinine-beta-lactam (C20918, C7H12N2O4)

## Substrate-product pairs
- ATP / ADP (RC00002)
- L-Threonine / Tabtoxin (RC00064)
- Tabtoxin / Tabtoxinine-beta-lactam (RC00141)

## Pathways
- Monobactam biosynthesis (map00261)
- Biosynthesis of secondary metabolites (map01110)

## Enzymes
- (EC 6.3.2.-)

## Orthologs
- L-Amino acid ligase (tblF, tabS, K19112)
